biosintesis trp in Piscirickettsia salmonis
Subsystem of Fuentealb2016 - Genome-scale metabolic reconstruction (iPF215) of Piscirickettsia salmonis LF-89 (BioModels MODEL1610250000), a genome-scale metabolic model of Piscirickettsia salmonis. It holds 5 reactions and 5 genes.

1. ATP:shikimate 3-phosphotransferase, EC 2.7.1.71
   Shikimate + ATP → ADP (cpd00008_c0_c) + 3-phosphoshikimate  (cytoplasm)
   Genes: 0000000.0.peg.745 and 0000000.0.peg.888

2. Phosphoenolpyruvate:D-erythrose-4-phosphate, EC 2.5.1.54, 4.1.2.15
   D-Erythrose4-phosphate + H2O (cpd00001_c0_c) + Phosphoenolpyruvate → H+ (cpd00067_c0_c) + DAHP + Phosphate (cpd00009_c0_c)  (cytoplasm)
   Genes: 0000000.0.peg.1013 and 0000000.0.peg.742

3. biosintesis trp
   H+ (cpd00067_c0_c) + 1-(2-Carboxyphenylamino)-1-deoxy-D-ribulose 5-phosphate → Indoleglycerol phosphate + CO2 (cpd00011_c0_c) + H2O (cpd00001_c0_c)  (cytoplasm)

4. 2-Dehydro-3-deoxy-D-arabino-heptonate 7-phosphate phosphate-lyase, EC 4.2.3.4
   DAHP → H+ (cpd00067_c0_c) + 5-Dehydroquinate + Phosphate (cpd00009_c0_c)  (cytoplasm)

5. 5-O-(1-Carboxyvinyl)-3-phosphoshikimate phosphate-lyase, EC 4.2.3.5
   5-O--1-Carboxyvinyl-3-phosphoshikimate → H+ (cpd00067_c0_c) + Phosphate (cpd00009_c0_c) + Chorismate  (cytoplasm)
   Genes: 0000000.0.peg.746

Genes: 0000000.0.peg.745, 0000000.0.peg.888, 0000000.0.peg.1013, 0000000.0.peg.742, 0000000.0.peg.746